Reaction: ethionamide (MNXM11526) + H(+) (MNXM1) + O2 (MNXM735438) + NADPH (MNXM738702) = ethionamide S-oxide (MNXM511853) + NADP(+) (MNXM5) + H2O (WATER)
Mass and charge balanced.

The same reaction in each source database:
- MetaCyc: ethionamide + NADPH + dioxygen + H+ => ethionamide S-oxide + NADP+ + H2O
- Rhea: ethionamide + NADPH + O2 + H(+) = ethionamide S-oxide + NADP(+) + H2O
- SABIO-RK: H+ + NADPH + O2 + Ethionamide = H2O + NADP+ + Ethionamide-S-oxide
- ModelSEED: NADPH + O2 + H+ + Ethionamide = H2O + NADP + 1-(2-ethylpyridin-4-yl)-1-(oxo-?4-sulfanylidene)methanamine

Names: phenylacetone monooxygenase
EC numbers: 1.14.13; 1.14.13.92 (phenylacetone monooxygenase)
Source identifiers: MetaCyc RXN-18711, Rhea 47616, SABIO-RK 8081, ModelSEED rxn45853
MetaNetX MNXR141371
